BMP6: innate immunity interactions
Curated in InnateDB. Organism: Homo sapiens.

- BMP6 interacts with CEBPD (physical association; BMP6 dna). chromatin immunoprecipitation assay, keratinocyte, breast, PMID 21072181
- BMP6 interacts with HFE2 (physical association). anti tag coimmunoprecipitation, PMID 19252486
- EGR1 interacts with BMP6 (physical association; BMP6 dna). chromatin immunoprecipitation assay, lymphocyte, chronic myeloid leukemia cell line, PMID 20690147